Category: Caudate
Organism: Homo sapiens
Source: UniProt tissue, tissue

Members (22):
- AKR1C3, DMTF1, DRD1, ECEL1, GDNF, GPER1, GPR20, GPR21, GPR45, GPR62, GPR63, GREM1, HTR7, LPAR4, NPBWR1, RGS9, RNF11, SRR, TAAR2, TAAR3P, UGP2, ZDHHC17